# C5a-C6a:N1a+*-*+O6a:N1b+O5a-N1b+O6a
KEGG reaction class RC01287 (atom-type changes at the reaction centre, the different atoms and the matched atoms)

## Substrate-product pairs
Urea-1-carboxylate / Biuret
Methylenediurea / N-(Carboxyaminomethyl)urea
1-Carboxybiuret / Urea-1,3-dicarboxylate

## Reactions
Methylenediurea + H2O <=> N-(Carboxyaminomethyl)urea + Ammonia (R05170)
Biuret + H2O <=> Urea-1-carboxylate + Ammonia (R05563)
1-Carboxybiuret + H2O <=> Urea-1,3-dicarboxylate + Ammonia (R12333)

## Pathways
Atrazine degradation (rn00791)
Metabolic pathways (rn01100)
Microbial metabolism in diverse environments (rn01120)

## Orthologs
1-carboxybiuret hydrolase [EC:3.5.1.131] (K19837)
biuret amidohydrolase [EC:3.5.1.84] (K23359)
